Gut Microbiota tryptophan metabolism: Regulation of colon transit by tryptamine (Human-Ruminococcus gnavus)
Organism: Mediterraneibacter gnavus ATCC 29149, Homo sapiens
Type: Gene Ontology causal activity model

Activities:
1. L-tryptophan decarboxylase activity, enabled by RUMGNA_01526 [direct assay: PMID 25263219]
   L-tryptophan zwitterion => tryptaminium [PMID 25263219]
   part of: L-tryptophan catabolic process [PMID 25263219]
2. G protein-coupled serotonin receptor activity, enabled by HTR4 [sequence similarity: GO_REF:0000024]
   occurs in: plasma membrane (part of colon epithelial cell) [GO_REF:0000024]
   part of: adenylate cyclase-activating serotonin receptor signaling pathway (part of secretion by tissue) [GO_REF:0000024]
   small-molecule activator (+): tryptaminium

Gene products: HTR4, RUMGNA_01526